Causal activity model. Organism: Danio rerio.

1. activity of nr2f2 [mutant phenotype: PMID 24699544]
   is causally upstream of, positive effect (+) venous endothelial cell fate commitment [mutant phenotype: PMID 24699544]

Gene products: nr2f2

Model: enabled by nr2f2 Drer